EC 2.3.1.4: glucosamine-phosphate N-acetyltransferase (BRENDA) (part 2 of 2)
Reaction: acetyl-CoA + D-glucosamine 6-phosphate = CoA + N-acetyl-D-glucosamine 6-phosphate

Subunits:
- x * 19400, SDS-PAGE, mutant Q155V/C158G and wild-type; Caenorhabditis elegans [Ma 2019b]
- x * 21000, SDS-PAGE, immunoblotting, deduced from nucleotide sequence; Mus musculus [Boehmelt 2000]
- x * 52000, SDS-PAGE; Lacticaseibacillus casei [Rodriguez-Diaz 2012b]
- dimer (2 * 19200, calculated, 2 * 20000, SDS-PAGE); Arabidopsis thaliana [Riegler 2012]
- dimer (2 * 25000, SDS-PAGE); Homo sapiens [Wang 2006]
- dimer (HsGNA1 forms a tight dimer shown by crystal structure analysis: Each monomer is composed of 184 residues and the monomer structure belongs to a classic GNAT fold of a/b protein, containing all four motifs (C, D, A and B) conserved among the GNATs. Motif C (b1, g2 and a2) and Motif D (b2 and b3) are located next to and interact with each other, contributing to the hydrophobic core. Motif B (b5 and a5) make up part of the active site. Strands b1-b4 form an antiparallel beta sheet, and helices a1-a4, g1 and g2 are flanked on both sides of the central beta sheet. The HsGNA1 dimer is constructed by joining two subunits such that the C-terminal strand b6 projects to the other subunit. The b6-strand swaps between subunits in a dimer. The loop between strands b3 and b4 also extends to the other subunit, contributing to GlcN6P binding. In each subunit, the AcCoA binding cleft is formed by the diverging strands b4 and b5); Homo sapiens [Wang 2008]
- dimer (and monomer, 2 * 19400, SDS-PAGE); Caenorhabditis elegans [Ma 2019b]
- homodimer (crystal structure); Aspergillus fumigatus, Homo sapiens [Hurtado-Guerrero 2008]

Molecular weight:
- 19200 Da (2 * 19200, calculated, 2 * 20000, SDS-PAGE); Arabidopsis thaliana [Riegler 2012]
- 20000 Da (2 * 19200, calculated, 2 * 20000, SDS-PAGE); Arabidopsis thaliana [Riegler 2012]
- 21000 Da (x * 21000, SDS-PAGE, immunoblotting, deduced from nucleotide sequence); Mus musculus [Boehmelt 2000]
- 24000 Da; Sus scrofa [Porowski 1990]
- 25000 Da (2 * 25000, SDS-PAGE); Homo sapiens [Wang 2006]
- 38800 Da (SDS-PAGE); Caenorhabditis elegans [Ma 2019b]
- 40300 Da (gel filtration); Arabidopsis thaliana [Riegler 2012]
- 52000 Da (x * 52000, SDS-PAGE); Lacticaseibacillus casei [Rodriguez-Diaz 2012b]
- 54100 Da (SDS-PAGE); Mycobacterium tuberculosis [Zhang 2008]

pH optimum:
- 5.2; Vigna radiata var. radiata [Vessal 1973]
- 6-7.1; Neurospora crassa [Pattabiraman 1962, Davison 1957, Davison 1966]
- 7-8; Arabidopsis thaliana [Riegler 2012]
- 7.4; Ovis aries [Pattabiraman 1962]
- 7.5; Sus scrofa [Porowski 1990]
- 7.5 (assay at); Saccharomyces cerevisiae, Aspergillus fumigatus, Homo sapiens [Li 2007, Hurtado-Guerrero 2008, Hurtado-Guerrero 2007]
- 8 (assay at); Homo sapiens, Mycobacterium tuberculosis [Wang 2008, Zhang 2008]
- 8.1; Blastocladiella emersonii [Giddings 1974]
- 9.7 (in glycine-NaOH); Homo sapiens [Vessal 1998]

pH range:
- 6-8 (approx. 90% of maximal activity at pH 6.0, approx. 95% of maximal activity at pH 8.0); Neurospora crassa [Pattabiraman 1962]

Temperature optimum:
- assay carried out at room temperature; Aspergillus fumigatus, Homo sapiens, Mycobacterium tuberculosis [Hurtado-Guerrero 2008, Hurtado-Guerrero 2007, Zhang 2008]
- 30-40 °C; Arabidopsis thaliana [Riegler 2012]
- 37 °C; Sus scrofa [Porowski 1990]
- 37 °C (assay at); Saccharomyces cerevisiae, Homo sapiens [Li 2007, Wang 2008]

pH stability:
- 6 (60°C, 10 min, stable); Neurospora crassa [Davison 1966]

Thermal stability:
- 60 °C (at pH 6, 10 min, stable); Neurospora crassa [Davison 1966]

Stability:
- ampholine or glycine protect against inactivation; Sus scrofa [Porowski 1990]
- loss of activity with successive freezings and thawings; Blastocladiella emersonii [Giddings 1974]

Storage:
- -20°C; Blastocladiella emersonii [Giddings 1974]
- -70°C, 6 months, several freeze/thaw cycles, no loss of activity; Mus musculus [Boehmelt 2000]
- frozen state, 2 weeks, 50% loss of activity; Ovis aries [Pattabiraman 1962]
- over liquid N2, more than a month, little loss of activity; Vigna radiata var. radiata [Vessal 1973]
- unstable during storage; Sus scrofa [Porowski 1990]

Crystal structure:
- crystal structures of HsGNA1 in its apo form, complexed with GlcN6P, and the E156A mutant are solved and refined to 2.7 A, 2.3 A and 2.0 A resolution, respectively. Results reveal new features of the GlcN6P binding in HsGNA1. The conserved charge distribution at the GlcN6P binding pocket is important for the acceptor substrate affinity. Glu156, a conserved residue present in GNA1 from various eukaryotic organisms, plays an important role in both the catalytic reaction and substrate affinity. Moreover, the GlcN6P binds to GNA1 without the help of AcCoA binding, suggesting that a pseudo-substrate could bind GNA1 as an inhibitor without the help of AcCoA; Homo sapiens [Wang 2008]
- crystal structures of human and Aspergillus fumigatus GNA1 are determined: structural differences between the two enzymes are mostly located to the sugar-binding site, whereas the AcCoA-binding site is more conserved. These changes affect not only the electrostatics, but also reveal a more spacious sugar binding site in the Aspergillus fumigatus GNA1 enzyme, whereas large side chains at these positions create a tighter pocket in the HsGNA1 enzyme; Aspergillus fumigatus, Homo sapiens [Hurtado-Guerrero 2008]
- hanging-drop vapour-diffusion method. The crystal diffract to better than 2.6 A resolution and belong to space group P4(1)2(1)2 or P4(3)2(1)2. The unit-cell parameters are a = b = 50.08, c = 142.88 A; Homo sapiens [Wang 2006]
- to 1.5 A resolution. The centre of the protein is a five-stranded beta-sheet, of which four strands are antiparallel-oriented; Arabidopsis thaliana [Riegler 2012]
- to 1.86 A resolution; Trypanosoma brucei [Marino 2011]
- using the pseudo-substrate glucose-6-phosphate as a probe with GNA1 crystals, the first GNAT (pseudo-)Michaelis complex is trapped. The complex shows optimal alignment under the ideal Burgi-Dunitz angle for direct nucleophilic attack of the sugar amine, and suggests protonation of the tetrahedral intermediate may proceed through intramolecular proton transfer facilitated by a favourably positioned backbone carbonyl. The hydrogen bond established between the hydroxyl group of Tyr174 and the thioester sulfur increase the electrophilic character of the carbonyl group, favouring the direct nucleophilic attack by the glucosamine 6-phosphate, explaining the 500fold decrease in the turnover when Tyr174 is mutated to Phe, providing direct evidence for the nucleophilic attack of the substrate amine, and giving insight into the protonation of the thiolate leaving group; Aspergillus fumigatus [Hurtado-Guerrero 2007]

Cloning:
- engineering of a metabolic pathway for high level production of N-acetylglucosamine in Escherichia coli by overexpressing Escherichia coli glucosamine synthase (GlmS) and Saccharomyces cerevisiae glucosamine-6-phosphate acetyltransferase (GNA1); Saccharomyces cerevisiae [Deng 2006]
- expressed in Escherichia coli; Mycobacterium tuberculosis [Zhang 2008]
- expressed in Escherichia coli as a GST-fusion protein; Aspergillus fumigatus [Hurtado-Guerrero 2008]
- expressed in Escherichia coli as a His-tagged-fusion protein; Homo sapiens [Hurtado-Guerrero 2008]
- expression in Escherichia coli; Giardia intestinalis, Homo sapiens, Arabidopsis thaliana, Mycobacterium tuberculosis, Trypanosoma brucei, Caenorhabditis elegans [Lopez 2003, Wang 2006, Riegler 2012, Li 2011, Marino 2011, Ma 2019b]
- expression in Sf9 insect cells and Escherichia coli; Mus musculus [Boehmelt 2000]
- metabolic engineering of Escherichia coli for industrial production of glucosamine and N-acetylglucosamine by overexpression of glucosamine synthase and glucosamine 6-phosphate N-acetyltransferase and inactivation of catabolic genes; Saccharomyces cerevisiae, Arabidopsis thaliana, Candida albicans [Deng 2005]

Purification:
- acetone, DEAE-cellulose; Blastocladiella emersonii [Giddings 1974]
- ammonium sulfate, calcium phosphate gel, heat treatment at 65°C; Ovis aries [Pattabiraman 1962]
- ammonium sulfate, Ultragel AcA54, CoA-Sepharose; Rattus norvegicus [Corfield 1984]
- calcium phosphate gel, heat treatment, 60°C, mixed bed resin, alumina Cgamma gel, ammonium sulfate; Neurospora crassa [Davison 1957]
- hydroxylapatite, ammonium sulfate, cellulose phosphate chromatography, electrofocusing, gel electrophoresis; Sus scrofa [Porowski 1990]
- isoenzymes 1-3, CM-Sephadex; Homo sapiens [Vessal 1998]
- protamine sulfate, 60°C, pH 4.8, mixed-bed resin, ammonium sulfate; Neurospora crassa [Davison 1966]
- protamine sulfate, pH 4.9, ammonium sulfate, acetone, CM-Sphadex, partially purified; Vigna radiata var. radiata [Vessal 1973]
- recombinant His-tagged enzyme; Mus musculus [Boehmelt 2000]
- using a HIS-Select HF affinity gel column; Mycobacterium tuberculosis [Zhang 2008]
- using affinity, ion-exchange and size-exclusion chromatography: yield 25 mg of pure HsGNA1 per litre of bacterial culture; Homo sapiens [Hurtado-Guerrero 2008]
- using affinity, ion-exchange and size-exclusion chromatography: yield 4 mg of pure AfGNA1 per litre of bacterial culture; Aspergillus fumigatus [Hurtado-Guerrero 2008]

Application:
- analysis (development of a fluorescence assay where reactive thiols of CoA, generated from the acyl transfer reaction, are monitored using monobromobimane); Homo sapiens [Brockhausen 2016]
- biotechnology (metabolic engineering of Escherichia coli for industrial production of glucosamine and N-acetylglucosamine by overexpression of glucosamine synthase and glucosamine 6-phosphate N-acetyltransferase and inactivation of catabolic genes); Saccharomyces cerevisiae, Arabidopsis thaliana, Candida albicans [Deng 2005]
- medicine analysis of the global protein expression profiles of lung cancer cell A549 treated with abraxane and paclitaxel. The superior drug effect of abraxane is mainly due to the downregulation of GNA1, which causes proliferative delay and cell adhesion defect; Homo sapiens [Zhao 2017]
- molecular biology (a microtiter plate based assay to detect the GlmU activity is developed: the assay relies on the enzymes MurA and MurB to convert UDP-GlcNAc into UDP-MurNAc with the concomitant reduction of NADPH. When all enzymes and substrates are present NADPH is oxidized with a concomitant decrease in OD340); Mycobacterium tuberculosis [Zhang 2008]
- molecular biology (an assay for glucosamine-6-phosphate synthase using a yeast glucosamine-6-phosphate N-acetyltransferase 1 (GNA1) as coupling enzyme is developed. The assay measures the production of glucosamine-6-phosphate by either following the consumption of acetyl-CoA spectrophotometrically at 230 nm or quantifying the free thiol with 5,50-dithio-bis(2-nitrobenzoic acid) (Ellmans reagent) in a discontinuous manner. This method is simple to perform and can be adapted to a 96-well microtiter plate format); Saccharomyces cerevisiae [Li 2007]
- synthesis (overexpression in Bacillus subtilis for synthesis of N-acetylglucosamine. The expression level of GNA1 is enhanced at the translational level via fusion of an epitope tag to the 5'-terminus of GNA1 gene and ribosome binding site sequence engineering. Enhanced expression of glutamine-fructose-6-phosphate aminotransferaseGlmS is achieved at the transcriptional and translational levels. Under the control of engineered GNA1 and GlmS, the GlcNAc titer and yield in the shake flask increase to 18.5 g/l and 0.37 g GlcNAc/g glucose); Caenorhabditis elegans [Ma 2019a]
- synthesis (use of enzyme for synthesis of N-acetylglucosamine in Bacillus subtilis. GNA1 is evolved through error-prone PCR under pyruvate stress to enhance its catalytic activity. Urease from Bacillus paralicheniformis is expressed intracellularly to neutralize the intracellular pH. The activity of mutant CeGNA1 increases by 11.5% at pH 6.5-7.5, with the catalytic efficiency increasing by 27.5% to 1.25 per s and microM. Modulated expression of urease increases the intracellular pH from 6.0 to 6.8. The final engineered produce 25.6 g/l N-acetylglucosamine with a yield of 0.43 g N-acetylglucosamine/g glucose in a shake flask fermentation and produces 82.5 g/l N-acetylglucosamine with a yield of 0.39 g GlcNAc/g glucose by fed-batch fermentation); Caenorhabditis elegans [Ma 2019b]

Names used:
- AfGNA1; Aspergillus fumigatus [Hurtado-Guerrero 2008, Hurtado-Guerrero 2007]
- AtGNA1; Arabidopsis thaliana [Deng 2005]
- CaGNA1; Candida albicans [Deng 2005]
- CDS L316; Mimivirus [Piacente 2014]
- cgd4_4000; Cryptosporidium parvum [Cova 2018]
- GlcNAc-6-phosphate N-acetyltransferase; Bacillus subtilis [Liu 2014]
- GlmU; Lacticaseibacillus casei, Mycobacterium tuberculosis [Rodriguez-Diaz 2012a, Li 2011]
- GlmU (GlmU protein exhibits both glucosamine-1-phosphate acetyltransferase and N-acetylglucosamine-1-phosphate uridylyltransferase activities); Mycolicibacterium smegmatis, Mycobacterium tuberculosis [Zhang 2008]
- glucosamine-6-phosphate acetyltransferase; Saccharomyces cerevisiae [Deng 2006]
- glucosamine-6-phosphate N-acetyltransferase; Saccharomyces cerevisiae, Aspergillus fumigatus, Homo sapiens, Mycolicibacterium smegmatis, Mycobacterium tuberculosis [Li 2007, Hurtado-Guerrero 2008, Hurtado-Guerrero 2007, Zhang 2008]
- glucosamine-6-phosphate N-acetyltransferase 1; Homo sapiens [Wang 2008]
- GNA; Giardia intestinalis, Arabidopsis thaliana [Lopez 2003, Riegler 2012, Nozaki 2012]
- GNA1; Saccharomyces cerevisiae, Bacillus subtilis, Caenorhabditis elegans, Plasmodium falciparum, Cryptosporidium parvum, Toxoplasma gondii [Deng 2006, Li 2007, Liu 2014, Ma 2019b, Cova 2018]
- HsGNA1; Homo sapiens [Hurtado-Guerrero 2008, Wang 2008]
- OsGNA1; Oryza sativa [Jiang 2005]
- PF3D7_0629000; Plasmodium falciparum [Cova 2018]
- ScGNA1; Saccharomyces cerevisiae [Deng 2005]
- TGGT1_243600; Toxoplasma gondii [Cova 2018]

References:
[Pattabiraman 1962] Pattabiraman, T.N.; Bachhawat, B.K. Purification of glucosamine-6-phosphate N-acetylase from sheep brain (1962), Biochim. Biophys. Acta, 59, 681-689.
[Davison 1957] Davison, E.A.; Blumenthal, H.J.; Roseman, S. Glucosamine metabolism. II. Studies on glucosamine 6-phosphate N-acetylase (1957), J. Biol. Chem., 226, 125-133.
[Davison 1966] Davison, E.A. Glucoseamine 6-phosphate N-acetylase (1966), Methods Enzymol., 9, 704-707.
[Giddings 1974] Giddings, T.H.; Cantino, E.C. Partial purification and properties of D-glucosamine 6-phosphate N-acetyltransferase from zoospores of Blastocladiella emersonii (1974), J. Bacteriol., 120, 976-979.
[Corfield 1984] Corfield, A.P.; Mortimer, D.J.; Winterburn, P.J. Purification and properties of acetyl-CoA: glucosamine-6-phosphate N-acetytransferase from rat liver (1984), Biochem. Soc. Trans., 12, 565.
[Vessal 1973] Vessal, M.; Hassid, W.Z. Partial purification and properties of D-glucosamine 6-phosphate N-acetyltransferase from Phaseolus aureus (1973), Plant Physiol., 51, 1055-1060.
[Porowski 1990] Porowski, T.S.; Porowska, H.; Galasinski, W. Isolation, purification, and characterization of glucosamine-6-phosphate-N-acetylase from pig liver (1990), Biochem. Med. Metab. Biol., 44, 1-12.
[Vessal 1998] Vessal, M.; Jaberi-Pour, M. Partial purification and kinetic properties of three different D-glucosamine 6-P:N-acetyltransferase forms from human placenta (1998), Comp. Biochem. Physiol. B, 121B, 379-384.
[Boehmelt 2000] Boehmelt, G.; Fialka, I.; Brothers, G.; McGinley, M.D.; Patterson, S.D.; Mo, R.; Hui, C.C.; Chung, S.; Huber, L.A.; Mak, T.W.; Iscove, N.N. Cloning and characterization of the murine glucosamine-6-phosphate acetyltransferase EMeg32. Differential expression and intracellular membrane association (2000), J. Biol. Chem., 275, 12821-12832.
[Deng 2005] Deng, M.D.; Severson, D.K.; Grund, A.D.; et al Metabolic engineering of Escherichia coli for industrial production of glucosamine and N-acetylglucosamine (2005), Metab. Eng., 7, 201-214.
[Lopez 2003] Lopez, A.B.; Sener, K.; Jarroll, E.L.; van Keulen, H. Transcription regulation is demonstrated for five key enzymes in Giardia intestinalis cyst wall polysaccharide biosynthesis (2003), Mol. Biochem. Parasitol., 128, 51-57.
[Jiang 2005] Jiang, H.; Wang, S.; Dang, L.; Wang, S.; Chen, H.; Wu, Y.; Jiang, X.; Wu, P. A novel short-root gene encodes a glucosamine-6-phosphate acetyltransferase required for maintaining normal root cell shape in rice (2005), Plant Physiol., 138, 232-242.
[Wang 2006] Wang, J.; Zhou, Y.F.; Li, L.F.; Liang, Y.H.; Su, X.D. Purification, crystallization and preliminary X-ray analysis of the glucosamine-6-phosphate N-acetyltransferase from human liver (2006), Acta Crystallogr. Sect. F, 62, 1097-1099.
[Deng 2006] Deng, M.; Wassink, S.L.; Grund, A.D. Engineering a new pathway for N-acetylglucosamine production: Coupling a catabolic enzyme, glucosamine-6-phosphate deaminase, with a biosynthetic enzyme, glucosamine-6-phosphate N-acetyltransferase (2006), Enzyme Microb. Technol., 39, 828-834.
[Li 2007] Li, Y.; Lopez, P.; Durand, P.; Ouazzani, J.; Badet, B.; Badet-Denisot, M.A. An enzyme-coupled assay for amidotransferase activity of glucosamine-6-phosphate synthase (2007), Anal. Biochem., 370, 142-146.
[Hurtado-Guerrero 2008] Hurtado-Guerrero, R.; Raimi, O.G.; Min, J.; Zeng, H.; Vallius, L.; Shepherd, S.; Ibrahim, A.F.; Wu, H.; Plotnikov, A.N.; van Aalten, D.M. Structural and kinetic differences between human and Aspergillus fumigatus D-glucosamine-6-phosphate N-acetyltransferase (2008), Biochem. J., 415, 217-223.
[Hurtado-Guerrero 2007] Hurtado-Guerrero, R.; Raimi, O.; Shepherd, S.; van Aalten, D.M. Glucose-6-phosphate as a probe for the glucosamine-6-phosphate N-acetyltransferase Michaelis complex (2007), FEBS Lett., 581, 5597-5600.
[Wang 2008] Wang, J.; Liu, X.; Liang, Y.H.; Li, L.F.; Su, X.D. Acceptor substrate binding revealed by crystal structure of human glucosamine-6-phosphate N-acetyltransferase 1 (2008), FEBS Lett., 582, 2973-2978.
[Zhang 2008] Zhang, W.; Jones, V.C.; Scherman, M.S.; Mahapatra, S.; Crick, D.; Bhamidi, S.; Xin, Y.; McNeil, M.R.; Ma, Y. Expression, essentiality, and a microtiter plate assay for mycobacterial GlmU, the bifunctional glucosamine-1-phosphate acetyltransferase and N-acetylglucosamine-1-phosphate uridyltransferase (2008), Int. J. Biochem. Cell Biol., 40, 2560-2571.
[Riegler 2012] Riegler, H.; Herter, T.; Grishkovskaya, I.; Lude, A.; Ryngajllo, M.; Bolger, M.E.; Essigmann, B.; Usadel, B. Crystal structure and functional characterization of a glucosamine-6-phosphate N-acetyltransferase from Arabidopsis thaliana (2012), Biochem. J., 443, 427-437.
[Rodriguez-Diaz 2012a] Rodriguez-Diaz, J.; Rubio-Del-Campo, A.; Yebra, M.J. Regulatory insights into the production of UDP-N-acetylglucosamine by Lactobacillus casei (2012), Bioengineered, 3, 339-342.
[Rodriguez-Diaz 2012b] Rodriguez-Diaz, J.; Rubio-del-Campo, A.; Yebra, M.J. Metabolic engineering of Lactobacillus casei for production of UDP-N-acetylglucosamine (2012), Biotechnol. Bioeng., 109, 1704-1712.
[Li 2011] Li, Y.; Zhou, Y.; Ma, Y.; Li, X. Design and synthesis of novel cell wall inhibitors of Mycobacterium tuberculosis GlmM and GlmU (2011), Carbohydr. Res., 346, 1714-1720.
[Marino 2011] Marino, K.; Guether, M.L.; Wernimont, A.K.; Qiu, W.; Hui, R.; Ferguson, M.A. Characterization, localization, essentiality, and high-resolution crystal structure of glucosamine 6-phosphate N-acetyltransferase from Trypanosoma brucei (2011), Eukaryot. Cell, 10, 985-997.
[Nozaki 2012] Nozaki, M.; Sugiyama, M.; Duan, J.; Uematsu, H.; Genda, T.; Sato, Y. A missense mutation in the glucosamine-6-phosphate N-acetyltransferase-encoding gene causes temperature-dependent growth defects and ectopic lignin deposition in Arabidopsis (2012), Plant Cell, 24, 3366-3379.
[Piacente 2014] Piacente, F.; Bernardi, C.; Marin, M.; Blanc, G.; Abergel, C.; Tonetti, M.G. Characterization of a UDP-N-acetylglucosamine biosynthetic pathway encoded by the giant DNA virus Mimivirus (2014), Glycobiology, 24, 51-61.
[Liu 2014] Liu, Y.; Zhu, Y.; Ma, W.; Shin, H.D.; Li, J.; Liu, L.; Du, G.; Chen, J. Spatial modulation of key pathway enzymes by DNA-guided scaffold system and respiration chain engineering for improved N-acetylglucosamine production by Bacillus subtilis (2014), Metab. Eng., 24, 61-69.
[Brockhausen 2016] Brockhausen, I.; Nair, D.G.; Chen, M.; Yang, X.; Allingham, J.S.; Szarek, W.A.; Anastassiades, T. Human acetyl-CoA glucosamine-6-phosphate N-acetyltransferase 1 has a relaxed donor specificity and transfers acyl groups up to four carbons in length (2016), Biochem. Cell Biol., 94, 197-204 .
[Ma 2019a] Ma, W.; Liu, Y.; Wang, Y.; Lv, X.; Li, J.; Du, G.; Liu, L. Combinatorial fine-tuning of GNA1 and GlmS expression by 5-terminus fusion engineering leads to overproduction of N-acetylglucosamine in Bacillus subtilis (2019), Biotechnol. J., 14, e1800264 .
[Zhao 2017] Zhao, M.; Li, H.; Ma, Y.; Gong, H.; Yang, S.; Fang, Q.; Hu, Z. Nanoparticle abraxane possesses impaired proliferation in A549 cells due to the underexpression of glucosamine 6-phosphate N-acetyltransferase 1 (GNPNAT1/GNA1) (2017), Int. J. Nanomedicine, 12, 1685-1697 .
[Ma 2019b] Ma, W.; Liu, Y.; Lv, X.; Li, J.; Du, G.; Liu, L. Combinatorial pathway enzyme engineering and host engineering overcomes pyruvate overflow and enhances overproduction of N-acetylglucosamine in Bacillus subtilis (2019), Microb. Cell Fact., 18, 001 .
[Cova 2018] Cova, M.; Lopez-Gutierrez, B.; Artigas-Jeronimo, S.; Gonzalez-Diaz, A.; Bandini, G.; Maere, S.; Carretero-Paulet, L.; Izquierdo, L. The Apicomplexa-specific glucosamine-6-phosphate N-acetyltransferase gene family encodes a key enzyme for glycoconjugate synthesis with potential as therapeutic target (2018), Sci. Rep., 8, 4005 .